# C1y-C1z:*-O2x:C1x+C2y+O2x-C1x+C2y+O2x; O1a-O2x:*-C1z:C1d-C1z
KEGG reaction class RC03140 (atom-type changes at the reaction centre, the different atoms and the matched atoms)

Substrate-product pairs:
13-Desoxypaxilline / Paspalicine

Reactions:
13-Desoxypaxilline + NADPH + Oxygen + H+ <=> Paspalicine + NADP+ + 2 H2O (R10361)
